MNXR120404: reaction in the MetaNetX namespace

Reaction: NAD(P) (MNXM137) + iso-arabidopyl alcohol (MNXM168016) = NAD(P)H (MNXM162231) + iso-arabidopaldehyde (MNXM163829)
Not balanced or not checked.
EC numbers: 1.1.1

The same reaction in each source database:
- MetaCyc RXN-16816: iso-arabidopaldehyde + NAD(P)H + H+ => iso-arabidopyl alcohol + NAD(P)+
- ModelSEED rxn44134: H+ + NADH-P-OR-NOP + iso-arabidopaldehyde = NAD-P-OR-NOP + iso-arabidopyl alcohol
